# alpha,beta-Methylene ATP
KEGG compound C13740

Properties
  Formula: C11H18N5O12P3
  Exact mass: 505.0165
  Mol weight: 505.21

Cross-references
  PubChem: 586329
  ChEBI: 35056
  PDB-CCD: APC[PDBj]
  NIKKAJI: J212.289H
